phospholipid desaturation

Organism: Arabidopsis thaliana
Source: AraCyc PMN 17

Steps:
1. 1-oleoyl-2-oleoyl-phosphatidylcholine + dioxygen + 2 ferrocytochrome b5 + 2 H+ => 1-linoleoyl-2-oleoyl-phosphatidylcholine + 2 H2O + 2 ferricytochrome b5 (EC 1.14.19.22; RXN-8320)
   no enzyme is linked to this step in the database
2. 1-linoleoyl-2-oleoyl-phosphatidylcholine + dioxygen + 2 ferrocytochrome b5 + 2 H+ => phosphatidylcholine (1-18:3-2-18:1) + 2 H2O + 2 ferricytochrome b5 (EC 1.14.19.25; RXN-8321)
   enzyme: linoleate desaturase, encoded by fad3 (AT2G29980.1)
3. phosphatidylcholine (1-18:3-2-18:1) + dioxygen + 2 ferrocytochrome b5 + 2 H+ => 1-α-linolenoyl-2-linoleoyl-phosphatidylcholine + 2 H2O + 2 ferricytochrome b5 (EC 1.14.19.22; RXN-8330)
   no enzyme is linked to this step in the database
4. 1-oleoyl-2-oleoyl-phosphatidylcholine + dioxygen + 2 ferrocytochrome b5 + 2 H+ => 1-oleoyl-2-linoleoyl-phosphatidylcholine + 2 H2O + 2 ferricytochrome b5 (EC 1.14.19.22; RXN-8327)
   no enzyme is linked to this step in the database
5. 1-oleoyl-2-linoleoyl-phosphatidylcholine + dioxygen + 2 ferrocytochrome b5 + 2 H+ => phosphatidylcholine (1-18:2-2-18:2) + 2 H2O + 2 ferricytochrome b5 (EC 1.14.19.22; RXN-8322)
   no enzyme is linked to this step in the database
6. phosphatidylcholine (1-18:2-2-18:2) + dioxygen + 2 ferrocytochrome b5 + 2 H+ => 1-α-linolenoyl-2-linoleoyl-phosphatidylcholine + 2 H2O + 2 ferricytochrome b5 (EC 1.14.19.25; RXN-8323)
   enzyme: linoleate desaturase, encoded by fad3 (AT2G29980.1)
7. 1-α-linolenoyl-2-linoleoyl-phosphatidylcholine + dioxygen + 2 ferrocytochrome b5 + 2 H+ => 1-α-linolenoyl-2-α-linolenoyl-phosphatidylcholine + 2 H2O + 2 ferricytochrome b5 (EC 1.14.19.25; RXN-8331)
   enzyme: linoleate desaturase, encoded by fad3 (AT2G29980.1)
   follows step 3
8. 1-oleoyl-2-linoleoyl-phosphatidylcholine + dioxygen + 2 ferrocytochrome b5 + 2 H+ => phosphatidylcholine (1-18:1-2-18:3) + 2 H2O + 2 ferricytochrome b5 (EC 1.14.19.25; RXN-8326)
   enzyme: linoleate desaturase, encoded by fad3 (AT2G29980.1)
   follows step 4
9. phosphatidylcholine (1-18:1-2-18:3) + dioxygen + 2 ferrocytochrome b5 + 2 H+ => 1-linoleoyl-2-α-linolenoyl-phosphatidylcholine + 2 H2O + 2 ferricytochrome b5 (EC 1.14.19.22; RXN-8324)
   no enzyme is linked to this step in the database
10. 1-linoleoyl-2-oleoyl-phosphatidylcholine + dioxygen + 2 ferrocytochrome b5 + 2 H+ => phosphatidylcholine (1-18:2-2-18:2) + 2 H2O + 2 ferricytochrome b5 (EC 1.14.19.22; RXN-8328)
   no enzyme is linked to this step in the database
   follows step 1
11. phosphatidylcholine (1-18:2-2-18:2) + dioxygen + 2 ferrocytochrome b5 + 2 H+ => 1-linoleoyl-2-α-linolenoyl-phosphatidylcholine + 2 H2O + 2 ferricytochrome b5 (EC 1.14.19.25; RXN-8329)
   enzyme: linoleate desaturase, encoded by fad3 (AT2G29980.1)
   follows step 5
12. 1-linoleoyl-2-α-linolenoyl-phosphatidylcholine + dioxygen + 2 ferrocytochrome b5 + 2 H+ => 1-α-linolenoyl-2-α-linolenoyl-phosphatidylcholine + 2 H2O + 2 ferricytochrome b5 (EC 1.14.19.25; RXN-8325)
   enzyme: linoleate desaturase, encoded by fad3 (AT2G29980.1)
   follows step 9
13. 1-oleoyl-2-palmitoyl-phosphatidylglycerol + dioxygen + 2 reduced ferredoxin [iron-sulfur] cluster + 2 H+ => 1-linoleoyl-2-palmitoyl-phosphatidylglycerol + 2 H2O + 2 oxidized ferredoxin [iron-sulfur] cluster (EC 1.14.19.23; RXN-8316)
   no enzyme is linked to this step in the database
14. 1-linoleoyl-2-palmitoyl-phosphatidylglycerol + dioxygen + 2 reduced ferredoxin [iron-sulfur] cluster + 2 H+ => 1-α-linolenoyl-2-palmitoyl-phosphatidylglycerol + 2 H2O + 2 oxidized ferredoxin [iron-sulfur] cluster (EC 1.14.19.35; RXN-8317)
   enzyme: ω-3 fatty acid desaturase, encoded by fad7 (AT3G11170.1)
15. 1-α-linolenoyl-2-palmitoyl-phosphatidylglycerol + dioxygen + 2 reduced ferredoxin [iron-sulfur] cluster + 2 H+ => 1-α-linolenoyl-2-(3E)-hexadecenoyl-phosphatidylglycerol + 2 H2O + 2 oxidized ferredoxin [iron-sulfur] cluster (EC 1.14.19.43; RXN-8319)
   enzyme: palmitate trans-delta3 desaturase, encoded by fad4 (AT4G27030); located in chloroplast; evidence: PMID 19682287. Note: Palmitate desaturase is highly substrate specific. It introduces a delta-3 trans double bond at palmitate at the sn-2 position of phosphatidylglycerol. Another palmitate desaturase encoded by fad5 is also highly substrate specific which introduces a delta-7 double bond at palmitate at the sn-2 position of monogalactosyldiacylglycerol. The FAD4 gene has recently been cloned.
16. 1-oleoyl-2-palmitoyl-phosphatidylglycerol + dioxygen + 2 reduced ferredoxin [iron-sulfur] cluster + 2 H+ => 1-oleoyl-2-(3E)-hexadecenoyl-phosphatidylglycerol + 2 H2O + 2 oxidized ferredoxin [iron-sulfur] cluster (EC 1.14.19.43; RXN-1725)
   enzyme: palmitate trans-delta3 desaturase, encoded by fad4 (AT4G27030); located in chloroplast; evidence: PMID 19682287. Note: Palmitate desaturase is highly substrate specific. It introduces a delta-3 trans double bond at palmitate at the sn-2 position of phosphatidylglycerol. Another palmitate desaturase encoded by fad5 is also highly substrate specific which introduces a delta-7 double bond at palmitate at the sn-2 position of monogalactosyldiacylglycerol. The FAD4 gene has recently been cloned.
17. 1-oleoyl-2-(3E)-hexadecenoyl-phosphatidylglycerol + dioxygen + 2 reduced ferredoxin [iron-sulfur] cluster + 2 H+ => 1-linoleoyl-2-(3E)-hexadecenoyl-phosphatidylglycerol + 2 H2O + 2 oxidized ferredoxin [iron-sulfur] cluster (EC 1.14.19.23; RXN-1726)
   no enzyme is linked to this step in the database
18. 1-linoleoyl-2-palmitoyl-phosphatidylglycerol + dioxygen + 2 reduced ferredoxin [iron-sulfur] cluster + 2 H+ => 1-linoleoyl-2-(3E)-hexadecenoyl-phosphatidylglycerol + 2 H2O + 2 oxidized ferredoxin [iron-sulfur] cluster (EC 1.14.19.43; RXN-8318)
   enzyme: palmitate trans-delta3 desaturase, encoded by fad4 (AT4G27030); located in chloroplast; evidence: PMID 19682287. Note: Palmitate desaturase is highly substrate specific. It introduces a delta-3 trans double bond at palmitate at the sn-2 position of phosphatidylglycerol. Another palmitate desaturase encoded by fad5 is also highly substrate specific which introduces a delta-7 double bond at palmitate at the sn-2 position of monogalactosyldiacylglycerol. The FAD4 gene has recently been cloned.
   follows step 13
19. 1-linoleoyl-2-(3E)-hexadecenoyl-phosphatidylglycerol + dioxygen + 2 reduced ferredoxin [iron-sulfur] cluster + 2 H+ => 1-α-linolenoyl-2-(3E)-hexadecenoyl-phosphatidylglycerol + 2 H2O + 2 oxidized ferredoxin [iron-sulfur] cluster (EC 1.14.19.35; RXN-1727)
   enzyme: omega-3 fatty acid desaturase, encoded by fad7 (AT3G11170.1)
   follows step 17
20. 1-palmitoyl-2-oleoyl-phosphatidylcholine + dioxygen + 2 ferrocytochrome b5 + 2 H+ => 1-palmitoyl-2-linoleoyl-phosphatidylcholine + 2 H2O + 2 ferricytochrome b5 (EC 1.14.19.22; RXN-8360)
   no enzyme is linked to this step in the database
21. 1-palmitoyl-2-linoleoyl-phosphatidylcholine + dioxygen + 2 ferrocytochrome b5 + 2 H+ => 1-palmitoyl-2-α-linolenoyl-phosphatidylcholine + 2 H2O + 2 ferricytochrome b5 (EC 1.14.19.25; RXN-8361)
   enzyme: linoleate desaturase, encoded by fad3 (AT2G29980.1)

Genes (9): FAD3, FAD7, FADA, FAD6, FAD8, AT1G62190, AT2G22890, FAD2, FdC1

Identifier: PWY-762
Pathway class: Phospholipid Biosynthesis
References: PMID 10677432

Summary:
Supporting evidence for this pathway in Arabidopsis thaliana col: This pathway is on the list of Ubiquitous Plant Pathways (UPP) that was generated for the COMET project, which includes pathways that are thought to be present in all or most land plants. All UPP pathways are automatically imported into databases regardless of Pathologic predictions. Summary from MetaCyc: Fatty acids constitute a major component of plant membranes in the form of glycerolipids, mainly phosphoglycerolipids and glycosylglycerolipids. The majority of them have C16 or C18 carbon chains and are attached to the sn-1 and sn-2 positions of the glycerol backbone. In Arabidopsis, the major fatty acids are C16:0, C16:1, C16:2, C16:3, C18:1, C18:2, and C18:3. Unsaturated fatty acids are significant to membrane functions such as photosynthesis and cold tolerance. C16:3 and C18:3 together make up more than 90% of the fatty acid content of monogalactosyldiacylglycerol (MGDG), a major glycosylglycerolipid of leaf chloroplast membranes. C18:1 is desaturated from C18:0 in the form of stearoyl-ACP (oleate biosynthesis I (plants)) and is subsequently incorporated into glycerolipids. The rest of the unsaturated fatty acids, C16:1, C16:2, C16:3, C18:2 and C18:3, on the other hand, are desaturated from C16:0 or C18:1 after C16:0 and C18:1 are incorporated into glycerolipids. These latter desaturation processes are catalyzed by membrane-bound fatty acid desaturases, and occur in chloroplasts and ER. Fatty acid desaturation is best studied in Arabidopsis using desaturase mutants. The desaturation of phosphatidylglycerol occurs in the chloroplast, and the desaturation of phosphatidylcholine occurs in the ER. Note that desaturation occurs on both sn-1 and sn-2 acyl chains, and that the order of the desaturation steps on one chain versus the other is not known. Here, all the possible steps are presented.
